# HLA-DRA
Organism: Homo sapiens
Identifier: P01903
Protein name: HLA class II histocompatibility antigen, DR alpha chain

Regulation collected from pathway and interaction resources:
1. MARCHF1 (E3 ubiquitin-protein ligase MARCHF1) inhibits HLA-DRA [BioGRID, SIGNOR; PMID 18389477, 23264739, 19117940]
2. BZLF2+gL+gH complex activates HLA-DRA [SIGNOR; PMID 11864610]
3. MARCHF8 (E3 ubiquitin-protein ligase MARCHF8) inhibits HLA-DRA [SIGNOR; PMID 19117940]
4. Signalling regulators without a cited paper, each inhibits HLA-DRA: CD28, CD80, CD86, GNAI1, GNAI2, GNAI3, GNAO1, GNAZ, GNB1, GNG2, POU2F1, RGS1 [Wang]
5. Signalling regulators without a cited paper, each activates HLA-DRA: PTPN6, STAT6, TLR1 [Wang]
6. CIITA (MHC class II transactivator) induces transcription of HLA-DRA [SIGNOR, TRRUST; PMID 10886240, 11429551, 11889043, 9300692, 9600954]
7. POU2F1 (POU domain, class 2, transcription factor 1) represses transcription of HLA-DRA [DoRothEA-A, ExTRI, HTRI, HTRIdb, NTNU.Curated, RegNetwork, TRED, DoRothEA confidence A; PMID 10437913, 11533238, 15105429, 16827100, 19280058]
8. RFX1 (MHC class II regulatory factor RFX1) induces transcription of HLA-DRA [ExTRI, NTNU.Curated, TRRUST, DoRothEA confidence D; PMID 11889043, 19280058, 2467188]
9. RFX5 (DNA-binding protein RFX5) induces transcription of HLA-DRA [DoRothEA-A, ENCODE-distal, ENCODE-proximal, GOA, HOCOMOCO, IntAct, KEGG, SIGNOR, TRRUST, DoRothEA confidence A; PMID 10586057, 11258423, 7744245]
10. YY1 (Transcriptional repressor protein YY1) represses transcription of HLA-DRA [ENCODE-distal, ExTRI, GEREDB, NTNU.Curated, TRRUST, DoRothEA confidence D; PMID 11533238, 19252299, 23041127]
11. ILF3 (Interleukin enhancer-binding factor 3) represses transcription of HLA-DRA [TRRUST; PMID 10079079, 7651394]
12. POU2F2 (POU domain, class 2, transcription factor 2) induces transcription of HLA-DRA [ARACNe-GTEx, ENCODE-distal, ExTRI, JASPAR, NTNU.Curated, RegNetwork, TRED, TRRUST, DoRothEA confidence A; PMID 7629508, 9823775]
13. CREB1 (Cyclic AMP-responsive element-binding protein 1) induces transcription of HLA-DRA [ExTRI, KEGG, NTNU.Curated, RegNetwork, TRED, DoRothEA confidence A; PMID 16730065]
14. HDAC1 (Histone deacetylase 1) represses transcription of HLA-DRA [TRRUST; PMID 11533238]
15. NFX1 (Transcriptional repressor NF-X1) represses transcription of HLA-DRA [ExTRI, SIGNOR; PMID 7964459]
16. RFXANK (DNA-binding protein RFXANK) induces transcription of HLA-DRA [TRRUST; PMID 11258423]
17. RFXAP (Regulatory factor X-associated protein) induces transcription of HLA-DRA [TRRUST; PMID 11258423]
18. Transcription factors without a cited paper, each regulates transcription of HLA-DRA: FOS [PAZAR, RegNetwork, TRED, DoRothEA confidence A]; NFYA [HOCOMOCO, JASPAR, KEGG, DoRothEA confidence C]; NFYC [HOCOMOCO, KEGG, DoRothEA confidence C]
19. Polyubiquitination at Lys244 by MARCHF8 [SIGNOR; PMID 19117940]; MARCHF1 [SIGNOR; PMID 19117940]
20. Binding partners, no direction known: CD74 [HINT, HPRD, Macrophage, SPIKE; PMID 16242130, 21115828, 22084083, 22820093, 27827392, 33961781, 37142807, 38687785, 7477400, 2391366]; HLA-DMA [HINT, HPRD, InnateDB, Macrophage; PMID 21131964, 23260142, 11070170, 8574855, 9371817, 14966190]; HLA-DMB [BioGRID, HINT, HPRD, Macrophage, SPIKE; PMID 12932352, 23260142, 33961781, 10716924, 7648393, 8574855, 8920889, 9371817, 14966190, 16189514]; HLA-DRB1 [DIP, HINT, HPRD, IntAct, Lit-BM-17, Macrophage, SPIKE, Wang; PMID 7477400, 8145819, 10049939, 10841792, 11060013, 11432818, 11864610, 11877480, 12051920, 12467569, 12952957, 12962633, 14962388, 15331779, 15489166, 15821740, 16829512, 17166841, 17220897, 17334368, 17351628, 19303388, 20417641, 21081917, 21115828, 21297580, 21900604, 22084083, 22431638, 22820093, 23260142, 23976922, 24108701, 24190431, 25002586, 25015819, 26437244, 27827392, 27895642, 28467828, 28801345, 29317506, 29853344, 29884618, 31619516, 32668259, 33863750, 33961781, 34410304, 35027402, 37142807, 37471227, 38321013, 38687785, 8152483, 8316295, 8570625, 9351812, 9354468, 9782128, 26186194, 16189514]; HLA-DRB3 [HINT, Macrophage, SPIKE; PMID 17583734, 18697946, 23091041, 33961781, 7477400, 16189514]; HLA-DRB5 [HINT, HPRD, Macrophage, SPIKE; PMID 11080454, 11163233, 12244309, 16079912, 33961781, 16189514]; MBP [HINT, HPRD, SPIKE; PMID 11080454, 11163233, 15821740, 16079912, 9782128, 16713569]

Intercellular roles and location: adhesion, cell adhesion, cell surface, cell surface ligand, extracellular, intracellular, ligand, plasma membrane, plasma membrane transmembrane, transmembrane, transmembrane predicted